Organism: Homo sapiens
Type: enzyme
Location: Cell membrane; Multi-pass membrane protein
General function: Involved in transmembrane transport
Specific function: Proton-linked monocarboxylate transporter. Catalyzes the rapid transport across the plasma membrane of many monocarboxylates such as lactate, pyruvate, branched-chain oxo acids derived from leucine, valine and isoleucine, and the ketone bodies acetoacetate, beta-hydroxybutyrate and acetate
Domains: MFS_1 (PF07690)

## Associated metabolites
Pyruvic acid (PMID 16514190)

## Gene Ontology
Component: membrane part; cell part; intrinsic to membrane; integral to membrane
Function: secondary active monocarboxylate transmembrane transporter activity; monocarboxylic acid transmembrane transporter activity; carboxylic acid transmembrane transporter activity; organic acid transmembrane transporter activity; substrate-specific transmembrane transporter activity; transmembrane transporter activity; transporter activity
Process: establishment of localization; transport; transmembrane transport; organic anion transport; ion transport; anion transport

## References
PMID 10591208, PMID 10493836

Protein: Monocarboxylate transporter 3 (gene SLC16A8, UniProt O95907, HMDBP01108, locus 22q12.3-q13.2); also called MCT 3, Solute carrier family 16 member 8